Rutaecarpine Promotes Adipose Thermogenesis and Protects against HFD-Induced Obesity via AMPK/PGC-1A Pathway
Rutaecarpine Promotes Adipose Thermogenesis and Protects against HFD-Induced Obesity via AMPK/PGC-1α Pathway. Dandan Chen, et al. Pharmaceuticals (Basel). 2022 Apr;15(4):469. PMC9027001, F8

Graphical abstract. In this study, we revealed the effects of rutaecarpine (Rut) on thermogeneis and weight management. Rut can reduce adiposity, improve insulin resistance and increase respiratory activity in mice with HFD-induced obesity. The mechanism of the effects of Rut involved AMPK/PGC-1α pathway, and we demonstrated that AMPK deficiency in adipose tissue suppressed the upregulation of thermogenic markers and beneficial metabolic effects in Rut-treated mice.
